Simplified model for phosphatidylserine receptor-mediated efferocytosis
Emerging role of CD300 receptors in regulating myeloid cell efferocytosis. Oliver H Voss, et al. Mol Cell Oncol. 2015 Oct-Dec;2(4):e964625. PMC4905414, Figure 1

Simplified model for phosphatidylserine receptor-mediated efferocytosis. Apoptotic cells display various ‘eat me’ signals like phosphatidylserine (PS) on the outer leaflet of the plasma membrane that are recognized directly or indirectly (via bridging molecules such as Gas6) by different phagocytic PS receptors, including BAI1, TAMs, Stabilin1/2, TIM1/4, and CD300 family members, such as human CD300A or mouse Cd300lb and Cd300lf. The CD300 receptor family consists of both activating and inhibitory receptors. Inhibitory receptors, like CD300A, harbor immune-receptor tyrosine-based inhibitory motifs (ITIMs) within their intracellular tail to regulate signaling events. Cd300lf functions as an activating receptor via the PI3K pathway or as an inhibitory receptor, depending on cell type. The activating receptor Cd300lb requires binding to an adaptor protein, such as DAP12, to gain signaling capacity and regulates efferocytosis via the DAP12-Syk-PI3K-AKT pathway. BAI1, brain-specific angiogenesis inhibitor 1; DAP12, DNAX activation protein of 12 kDa; Gas6, growth arrest-specific 6; TAM, Tyro3, Axl, and MerTK receptor tyrosine kinase; TIM1/4, T-cell immunoglobulin and mucin domain containing 1 and 4.

Automatic matches of the figure's words to Homo sapiens gene names (unchecked): GAS6, CD300LB, SYK, CD300LF, CD300A
